UBE2L6 (Homo sapiens): relations recorded in Comparative Toxicogenomics Database
This database curates links between chemicals and genes. Its gene-to-gene pairs are inferred by rule, often only because both genes are linked to the same chemical, so the cited papers may not show a direct effect.

UBE2L6 has its expression controlled by ESR2 [PMID 20884965]; NOG [PMID 27188386]; TGFB1 [PMID 30165855].
UBE2L6 is affected by (-)-epigallocatechin 3-gallate [PMID 32512070]; 17beta-estradiol [PMID 14699072, 21185374, 30165855]; 4,4'-sulfonyldiphenol [PMID 25912373]; 5-aza-2'-deoxycytidine [PMID 23300844]; Arsenic Trioxide [PMID 15894607]; CGP 52608 [PMID 28238834]; N(alpha)-methyl-L-tryptophan [PMID 31054353]; aflatoxin [PMID 34561900]; all-trans-retinoic acid [PMID 15894607, 17218384, 33167477]; bathocuproine disulfonic acid [PMID 15477007]; benzo[a]pyrene [PMID 27901495, 34332006]; bisphenol A [PMID 25912373]; carbamazepine [PMID 25979313]; cisplatin [PMID 23300844, 27392435, 27594783]; cyclosporin A [PMID 20106945, 22147139, 25562108]; deguelin [PMID 33512557]; dorsomorphin [PMID 27188386]; doxorubicin [PMID 29803840]; fonofos [PMID 22847954]; genistein [PMID 20884965]; hydralazine [PMID 17183730]; iron dichloride [PMID 35984750]; nickel atom [PMID 24768652, 25583101]; paracetamol [PMID 21420995, 29067470]; parathion [PMID 22847954].
UBE2L6 is affected by phenylmercury acetate [PMID 26272509, 27188386]; picoxystrobin [PMID 33512557]; pyrrolidine dithiocarbamate [PMID 15477007]; rotenone [PMID 33512557]; sodium arsenite [PMID 12727804]; succimer [PMID 26378955]; terbufos [PMID 22847954]; urethane [PMID 28818685]; valproic acid [PMID 17183730, 25979313]; vorinostat [PMID 18769122].
UBE2L6 is in a complex with RORA.